Pterostilbene (cpd07176) in ModelSEED biochemistry

formula C16H16O3, charge 0, mass 256.0; SMILES COc1cc(/C=C/c2ccc(O)cc2)cc(OC)c1; InChIKey VLEUZFDZJKSGMX-ONEGZZNKSA-N

Synonyms: (E)-1-hydroxy-4-(3,5-dimethoxy)styrylbenzene; (E)-3',5'-dimethoxy-4-stilbenol; (E)-4'-hydroxy-3,5-dimethoxystilbene; 3',5'-dimethoxy-4-stilbenol; 3',5'-dimethoxy-resveratrol; 3,5-dimethoxy-4'-hydroxy-trans-stilbene; 4-(2-(3,5-Dimethoxyphenyl)ethenyl)phenol; 4-[(E)-2-(3,5-dimethoxyphenyl)ethenyl]phenol

KEGG C10287; MetaCyc CPD-6959; ChEBI 8630

Formed in:
- S-Adenosyl-L-methionine + 3-Methoxy-4',5-dihydroxy-trans-stilbene <=> S-Adenosyl-homocysteine + H+ + Pterostilbene (rxn16711, EC 2.1.1.240)
- 2 S-Adenosyl-L-methionine + Resveratrol <=> 2 S-Adenosyl-homocysteine + 2 H+ + Pterostilbene (rxn16712, EC 2.1.1.240)